A human disease entry

[Genes]
(DEE1) ARX (aristaless related homeobox)
(DEE2) CDKL5 (cyclin dependent kinase like 5)
(DEE3) SLC25A22 (solute carrier family 25 member 22)
(DEE4) STXBP1 (syntaxin binding protein 1)
(DEE5) SPTAN1 (spectrin alpha, non-erythrocytic 1)
(DEE6B) SCN1A (sodium voltage-gated channel alpha subunit 1)
(DEE7) KCNQ2 (potassium voltage-gated channel subfamily Q member 2)
(DEE8) ARHGEF9 (Cdc42 guanine nucleotide exchange factor 9)
(DEE9) PCDH19 (protocadherin 19)
(DEE10) PNKP (polynucleotide kinase 3'-phosphatase)
(DEE11) SCN2A (sodium voltage-gated channel alpha subunit 2)
(DEE12) PLCB1 (phospholipase C beta 1)
(DEE13) SCN8A (sodium voltage-gated channel alpha subunit 8)
(DEE14) KCNT1 (potassium sodium-activated channel subfamily T member 1)
(DEE15) ST3GAL3 (ST3 beta-galactoside alpha-2,3-sialyltransferase 3)
(DEE16) TBC1D24 (TBC1 domain family member 24)
(DEE17) GNAO1 (G protein subunit alpha o1)
(DEE18) SZT2 (SZT2 subunit of KICSTOR complex)
(DEE19) GABRA1 (gamma-aminobutyric acid type A receptor subunit alpha1)
(DEE21) NECAP1 (NECAP endocytosis associated 1)
(DEE22) SLC35A2 (solute carrier family 35 member A2)
(DEE23) DOCK7 (dedicator of cytokinesis 7)
(DEE24) HCN1 (hyperpolarization activated cyclic nucleotide gated potassium channel 1)
(DEE25) SLC13A5 (solute carrier family 13 member 5)
(DEE26) KCNB1 (potassium voltage-gated channel subfamily B member 1)
(DEE27) GRIN2B (glutamate ionotropic receptor NMDA type subunit 2B)
(DEE28) WWOX (WW domain containing oxidoreductase)
(DEE29) AARS (alanyl-tRNA synthetase 1)
(DEE30) SIK1 (salt inducible kinase 1)
(DEE31A/31B) DNM1 (dynamin 1)
(DEE32) KCNA2 (potassium voltage-gated channel subfamily A member 2)
(DEE33) EEF1A2 (eukaryotic translation elongation factor 1 alpha 2)
(DEE34) SLC12A5 (solute carrier family 12 member 5)
(DEE35) ITPA (inosine triphosphatase)
(DEE36) ALG13 (ALG13 UDP-N-acetylglucosaminyltransferase subunit)
(DEE37) FRRS1L (ferric chelate reductase 1 like)
(DEE38) ARV1 (ARV1 fatty acid homeostasis modulator)
(DEE39) SLC25A12 (solute carrier family 25 member 12)
(DEE40) GUF1 (GTP binding elongation factor GUF1)
(DEE41) SLC1A2 (solute carrier family 1 member 2)
(DEE42) CACNA1A (calcium voltage-gated channel subunit alpha1 A)
(DEE43) GABRB3 (gamma-aminobutyric acid type A receptor subunit beta3)
(DEE44) UBA5 (ubiquitin like modifier activating enzyme 5)
(DEE45) GABRB1 (gamma-aminobutyric acid type A receptor subunit beta1)
(DEE46) GRIN2D (glutamate ionotropic receptor NMDA type subunit 2D)
(DEE47) FGF12 (fibroblast growth factor 12)
(DEE48) AP3B2 (adaptor related protein complex 3 subunit beta 2)
(DEE49) DENND5A (DENN domain containing 5A)
(DEE50) CAD (carbamoyl-phosphate synthetase 2, aspartate transcarbamylase, and dihydroorotase)
(DEE51) MDH2 (malate dehydrogenase 2)
(DEE52) SCN1B (sodium voltage-gated channel beta subunit 1)
(DEE53) SYNJ1 (synaptojanin 1)
(DEE54) HNRNPU (heterogeneous nuclear ribonucleoprotein U)
(DEE55) PIGP (phosphatidylinositol glycan anchor biosynthesis class P)
(DEE56) YWHAG (tyrosine 3-monooxygenase/tryptophan 5-monooxygenase activation protein gamma)
(DEE57) KCNT2 (potassium sodium-activated channel subfamily T member 2)
(DEE58) NTRK2 (neurotrophic receptor tyrosine kinase 2)
(DEE59) GABBR2 (gamma-aminobutyric acid type B receptor subunit 2)
(DEE60) CNPY3 (canopy FGF signaling regulator 3)
(DEE61) ADAM22 (ADAM metallopeptidase domain 22)
(DEE62) SCN3A (sodium voltage-gated channel alpha subunit 3)
(DEE63) CPLX1 (complexin 1)
(DEE64) RHOBTB2 (Rho related BTB domain containing 2)
(DEE65) CYFIP2 (cytoplasmic FMR1 interacting protein 2)
(DEE66) PACS2 (phosphofurin acidic cluster sorting protein 2)
(DEE67) CUX2 (cut like homeobox 2)
(DEE68) TRAK1 (trafficking kinesin protein 1)
(DEE69) CACNA1E (calcium voltage-gated channel subunit alpha1 E)
(DEE70) PHACTR1 (phosphatase and actin regulator 1)
(DEE71) GLS (glutaminase)
(DEE72) NEUROD2 (neuronal differentiation 2)
(DEE73) RNF13 (ring finger protein 13)
(DEE74) GABRG2 (gamma-aminobutyric acid type A receptor subunit gamma2)
(DEE75) PARS2 (prolyl-tRNA synthetase 2, mitochondrial)
(DEE76) ACTL6B (actin like 6B)
(DEE77) PIGQ (phosphatidylinositol glycan anchor biosynthesis class Q)
(DEE78) GABRA2 (gamma-aminobutyric acid type A receptor subunit alpha2)
(DEE79) GABRA5 (gamma-aminobutyric acid type A receptor subunit alpha5)
(DEE80) PIGB (phosphatidylinositol glycan anchor biosynthesis class B)
(DEE81) DMXL2 (Dmx like 2)
(DEE82) GOT2 (glutamic-oxaloacetic transaminase 2)
(DEE83) UGP2 (UDP-glucose pyrophosphorylase 2)
(DEE84) UGDH (UDP-glucose 6-dehydrogenase)
(DEE85) SMC1A (structural maintenance of chromosomes 1A)
(DEE86) DALRD3 (DALR anticodon binding domain containing 3)
(DEE87) CDK19 (cyclin dependent kinase 19)
(DEE88) MDH1 (malate dehydrogenase 1)
(DEE89) GAD1 (glutamate decarboxylase 1)
(DEE90) FGF13 (fibroblast growth factor 13)
(DEE91) PPP3CA (protein phosphatase 3 catalytic subunit alpha)
(DEE92) GABRB2 (gamma-aminobutyric acid type A receptor subunit beta2)
(DEE93) ATP6V1A (ATPase H+ transporting V1 subunit A)
(DEE94) CHD2 (chromodomain helicase DNA binding protein 2)
(DEE95) PIGS (phosphatidylinositol glycan anchor biosynthesis class S)
(DEE96) NSF (N-ethylmaleimide sensitive factor, vesicle fusing ATPase)
(DEE97) CELF2 (CUGBP Elav-like family member 2)
(DEE98) ATP1A2 (ATPase Na+/K+ transporting subunit alpha 2)
(DEE99) ATP1A3 (ATPase Na+/K+ transporting subunit alpha 3)
(DEE100) FBXO28 (F-box protein 28)
(DEE101) GRIN1 (glutamate ionotropic receptor NMDA type subunit 1)
(DEE102) SLC38A3 (solute carrier family 38 member 3)
(DEE103) KCNC2 (potassium voltage-gated channel subfamily C member 2)
(DEE104) ATP6V0A1 (ATPase H+ transporting V0 subunit a1)
(DEE105) HID1 (HID1 domain containing)
(DEE106) UFSP2 (UFM1 specific peptidase 2)
(DEE107) NAPB (NSF attachment protein beta)
(DEE108) MAST3 (microtubule associated serine/threonine kinase 3)
(DEE109) FZR1 (fizzy and cell division cycle 20 related 1)
(DEE110) CACNA2D1 (calcium voltage-gated channel auxiliary subunit alpha2delta 1)
(DEE111) DEPDC5 (DEP domain containing 5, GATOR1 subcomplex subunit)
(DEE112) KCNH5 (potassium voltage-gated channel subfamily H member 5)
(DEE113) SV2A (synaptic vesicle glycoprotein 2A)
(DEE114) SLC32A1 (solute carrier family 32 member 1)
(DEE115) SNF8 (SNF8 subunit of ESCRT-II)
(DEE116) GLUL (glutamate-ammonia ligase)
(DEE117) SNAP25 (synaptosome associated protein 25)
(DEE118) TMEM63B (transmembrane protein 63B)
(DEE119) RNU2-2 (RNA, U2 small nuclear 2)

[Pathways]
Calcium signaling pathway (hsa04020)
Glutamatergic synapse (hsa04724)
GABAergic synapse (hsa04727)
Neuroactive ligand signaling (hsa04082)
IGSF CAM signaling (hsa04517)

[Networks]
Chromosome cohesion and segregation (nt06512)
Calcium signaling (nt06528)
Cytoskeleton in neurons (nt06541)
Neuroactive ligand signaling (nt06544)
IgSF CAM signaling (nt06546)
Spliceosome (nt06547)

This disease is Early infantile epileptic encephalopathy.
KEGG disease H00606
Also called: Developmental and epileptic encephalopathy; Ohtahara syndrome
Category: Nervous system disease

Early infantile epileptic encephalopathy (EIEE), also known as developmental and epileptic encephalopathy (DEE), is characterized by frequent tonic spasms of early onset within a few months of life, and a suppression-burst pattern in electroencephalography (EEG). Many causes have been considered for EIEE. It has been reported that 75% of the cases subsequently evolve to West syndrome, and later a much smaller number progress to Lennox-Gastaut syndrome.

[Parent group]
Symptomatic generalized epilepsies

[Subgroups]
West syndrome
Lennox-Gastaut syndrome
PCDH19-related epilepsy syndrome
Malignant migrating partial seizures in infancy
Global cerebral hypomyelination
Hyperekplexia and epilepsy

[Classification]
Human diseases in ICD-11 classification > 08 Diseases of the nervous system > Epilepsy or seizures > 8A62  Epileptic encephalopathies
Pathway-based classification of diseases > Replication, repair and transcription > nt06547  Spliceosome
Pathway-based classification of diseases > Signal transduction > nt06528  Calcium signaling
Pathway-based classification of diseases > Cellular process > nt06512  Chromosome cohesion and segregation
Pathway-based classification of diseases > Cellular process > nt06541  Cytoskeleton in neurons
Pathway-based classification of diseases > Cellular process > nt06544  Neuroactive ligand signaling
Pathway-based classification of diseases > Cellular process > nt06546  IgSF CAM signaling

[Cross-references]
ICD-11: 8A62.Y
MeSH: D013036 C567924
OMIM: 308350 300672 609304 612164 613477 619317 613720 300607 300088 613402 613721 613722 614558 614959 615006 615338 615473 615476 615744 615833 300896 615859 615871 615905 616056 616139 616211 616339 616341 616346 620352 616366 616409 616645 616647 300884 616981 617020 612949 617065 617105 617106 617113 617132 617153 617162 617166 617276 617281 616457 617339 617350 617389 617391 617904 617771 617830 617904 617599 617665 617929 617933 617938 617976 618004 618008 618067 618141 618201 618285 618298 618328 618374 618379 618396 618437 618468 618548 618557 618559 618580 618663 618721 618744 618792 301044 618910 618916 618959 619124 301058 617711 617829 618012 615369 618143 619340 619561 619605 619606 619777 619814 619881 619913 619970 619983 620028 620033 620115 620145 620149 620504 620537 620772 620774 620783 620806 616330 621250 621304

[References]
Ohtahara S and Yamatogi Y. Epileptic encephalopathies in early infancy with suppression-burst. J Clin Neurophysiol 20:398-407 (2003) doi:10.1097/00004691-200311000-00003
Ohtahara S and Yamatogi Y. Ohtahara syndrome: with special reference to its developmental aspects for differentiating from early myoclonic encephalopathy. Epilepsy Res 70 Suppl 1:S58-67 (2006) doi:10.1016/j.eplepsyres.2005.11.021
Yamatogi Y and Ohtahara S. Early-infantile epileptic encephalopathy with suppression-bursts, Ohtahara syndrome; its overview referring to our 16 cases. Brain Dev 24:13-23 (2002) doi:10.1016/S0387-7604(01)00392-8
Gonsales MC et al. Recent developments in the genetics of childhood epileptic encephalopathies: impact in clinical practice. Arq Neuropsiquiatr 73:946-58 (2015) doi:10.1590/0004-282X20150122
McTague A et al. The genetic landscape of the epileptic encephalopathies of infancy and childhood. Lancet Neurol 15:304-16 (2016) doi:10.1016/S1474-4422(15)00250-1
Stromme P et al. Mutations in the human ortholog of Aristaless cause X-linked mental retardation and epilepsy. Nat Genet 30:441-5 (2002) PMID:11889467 [DEE1]
Weaving LS et al. Mutations of CDKL5 cause a severe neurodevelopmental disorder with infantile spasms and mental retardation. Am J Hum Genet 75:1079-93 (2004) PMID:15492925 [DEE2]
Molinari F et al. Impaired mitochondrial glutamate transport in autosomal recessive neonatal myoclonic epilepsy. Am J Hum Genet 76:334-9 (2005) PMID:15592994 [DEE3]
Saitsu H et al. De novo mutations in the gene encoding STXBP1 (MUNC18-1) cause early infantile epileptic encephalopathy. Nat Genet 40:782-8 (2008) PMID:18469812 [DEE4]
Saitsu H et al. Dominant-negative mutations in alpha-II spectrin cause West syndrome with severe cerebral hypomyelination, spastic quadriplegia, and developmental delay. Am J Hum Genet 86:881-91 (2010) PMID:20493457 [DEE5]
Ohashi T et al. Infantile epileptic encephalopathy with a hyperkinetic movement disorder and hand stereotypies associated with a novel SCN1A mutation. Epileptic Disord 16:208-12 (2014) PMID:24776920 [DEE6B]
Dedek K et al. Neonatal convulsions and epileptic encephalopathy in an Italian family with a missense mutation in the fifth transmembrane region of KCNQ2. Epilepsy Res 54:21-7 (2003) PMID:12742592 [DEE7]
Harvey K et al. The GDP-GTP exchange factor collybistin: an essential determinant of neuronal gephyrin clustering. J Neurosci 24:5816-26 (2004) PMID:15215304 [DEE8]
Dibbens LM et al. X-linked protocadherin 19 mutations cause female-limited epilepsy and cognitive impairment. Nat Genet 40:776-81 (2008) PMID:18469813 [DEE9]
Shen J et al. Mutations in PNKP cause microcephaly, seizures and defects in DNA repair. Nat Genet 42:245-9 (2010) PMID:20118933 [DEE10]
Kamiya K et al. A nonsense mutation of the sodium channel gene SCN2A in a patient with intractable epilepsy and mental decline. J Neurosci 24:2690-8 (2004) PMID:15028761 [DEE11]
Kurian MA et al. Phospholipase C beta 1 deficiency is associated with early-onset epileptic encephalopathy. Brain 133:2964-70 (2010) PMID:20833646 [DEE12]
Veeramah KR et al. De novo pathogenic SCN8A mutation identified by whole-genome sequencing of a family quartet affected by infantile epileptic encephalopathy and SUDEP. Am J Hum Genet 90:502-10 (2012) PMID:22365152 [DEE13]
Barcia G et al. De novo gain-of-function KCNT1 channel mutations cause malignant migrating partial seizures of infancy. Nat Genet 44:1255-9 (2012) PMID:23086397 [DEE14]
Edvardson S et al. West syndrome caused by ST3Gal-III deficiency. Epilepsia 54:e24-7 (2013) PMID:23252400 [DEE15]
Milh M et al. Novel compound heterozygous mutations in TBC1D24 cause familial malignant migrating partial seizures of infancy. Hum Mutat 34:869-72 (2013) PMID:23526554 [DEE16]
Nakamura K et al. De Novo mutations in GNAO1, encoding a Galphao subunit of heterotrimeric G proteins, cause epileptic encephalopathy. Am J Hum Genet 93:496-505 (2013) PMID:23993195 [DEE17]
Basel-Vanagaite L et al. Biallelic SZT2 mutations cause infantile encephalopathy with epilepsy and dysmorphic corpus callosum. Am J Hum Genet 93:524-9 (2013) PMID:23932106 [DEE18]
Carvill GL et al. GABRA1 and STXBP1: novel genetic causes of Dravet syndrome. Neurology 82:1245-53 (2014) PMID:24623842 [DEE19]
Alazami AM et al. NECAP1 loss of function leads to a severe infantile epileptic encephalopathy. J Med Genet 51:224-8 (2014) PMID:24399846 [DEE21]
Kodera H et al. De novo mutations in SLC35A2 encoding a UDP-galactose transporter cause early-onset epileptic encephalopathy. Hum Mutat 34:1708-14 (2013) PMID:24115232 [DEE22]
Perrault I et al. Mutations in DOCK7 in individuals with epileptic encephalopathy and cortical blindness. Am J Hum Genet 94:891-7 (2014) PMID:24814191 [DEE23]
Nava C et al. De novo mutations in HCN1 cause early infantile epileptic encephalopathy. Nat Genet 46:640-5 (2014) PMID:24747641 [DEE24]
Thevenon J et al. Mutations in SLC13A5 cause autosomal-recessive epileptic encephalopathy with seizure onset in the first days of life. Am J Hum Genet 95:113-20 (2014) PMID:24995870 [DEE25]
Torkamani A et al. De novo KCNB1 mutations in epileptic encephalopathy. Ann Neurol 76:529-40 (2014) PMID:25164438 [DEE26]
Lemke JR et al. GRIN2B mutations in West syndrome and intellectual disability with focal epilepsy. Ann Neurol 75:147-54 (2014) PMID:24272827 [DEE27]
Abdel-Salam G et al. The supposed tumor suppressor gene WWOX is mutated in an early lethal microcephaly syndrome with epilepsy, growth retardation and retinal degeneration. Orphanet J Rare Dis 9:12 (2014) PMID:24456803 [DEE28]
Simons C et al. Loss-of-function alanyl-tRNA synthetase mutations cause an autosomal-recessive early-onset epileptic encephalopathy with persistent myelination defect. Am J Hum Genet 96:675-81 (2015) PMID:25817015 [DEE29]
Hansen J et al. De novo mutations in SIK1 cause a spectrum of developmental epilepsies. Am J Hum Genet 96:682-90 (2015) PMID:25839329 [DEE30]
De novo mutations in synaptic transmission genes including DNM1 cause epileptic encephalopathies. Am J Hum Genet 95:360-70 (2014) PMID:25262651 [DEE31A_59]
Yigit G et al. Loss-of-function variants in DNM1 cause a specific form of developmental and epileptic encephalopathy only in biallelic state. J Med Genet 59:549-553 (2022) PMID:34172529 [DEE31B]
Syrbe S et al. De novo loss- or gain-of-function mutations in KCNA2 cause epileptic encephalopathy. Nat Genet 47:393-399 (2015) PMID:25751627 [DEE32]
Nakajima J et al. De novo EEF1A2 mutations in patients with characteristic facial features, intellectual disability, autistic behaviors and epilepsy. Clin Genet 87:356-61 (2015) PMID:24697219 [DEE33]
Stodberg T et al. Mutations in SLC12A5 in epilepsy of infancy with migrating focal seizures. Nat Commun 6:8038 (2015) PMID:26333769 [DEE34]
Kevelam SH et al. Recessive ITPA mutations cause an early infantile encephalopathy. Ann Neurol 78:649-58 (2015) PMID:26224535 [DEE35]
Timal S et al. Gene identification in the congenital disorders of glycosylation type I by whole-exome sequencing. Hum Mol Genet 21:4151-61 (2012) PMID:22492991 [DEE36]
Shaheen R et al. Epileptic encephalopathy with continuous spike-and-wave during sleep maps to a homozygous truncating mutation in AMPA receptor component FRRS1L. Clin Genet 90:282-3 (2016) PMID:27239025 [DEE37]
Palmer EE et al. Neuronal deficiency of ARV1 causes an autosomal recessive epileptic encephalopathy. Hum Mol Genet 25:3042-3054 (2016) PMID:27270415 [DEE38]
Wibom R et al. AGC1 deficiency associated with global cerebral hypomyelination. N Engl J Med 361:489-95 (2009) PMID:19641205 [DEE39]
Alfaiz AA et al. West syndrome caused by homozygous variant in the evolutionary conserved gene encoding the mitochondrial elongation factor GUF1. Eur J Hum Genet 24:1001-8 (2016) PMID:26486472 [DEE40]
Myers CT et al. De Novo Mutations in SLC1A2 and CACNA1A Are Important Causes of Epileptic Encephalopathies. Am J Hum Genet 99:287-98 (2016) PMID:27476654 [DEE41_42_43]
Colin E et al. Biallelic Variants in UBA5 Reveal that Disruption of the UFM1 Cascade Can Result in Early-Onset Encephalopathy. Am J Hum Genet 99:695-703 (2016) PMID:27545681 [DEE44]
Burgess R et al. The Genetic Landscape of Epilepsy of Infancy with Migrating Focal Seizures. Ann Neurol 86:821-831 (2019) PMID:31618474 [DEE45]
Li D et al. GRIN2D Recurrent De Novo Dominant Mutation Causes a Severe Epileptic Encephalopathy Treatable with NMDA Receptor Channel Blockers. Am J Hum Genet 99:802-816 (2016) PMID:27616483 [DEE46]
Siekierska A et al. Gain-of-function FHF1 mutation causes early-onset epileptic encephalopathy with cerebellar atrophy. Neurology 86:2162-70 (2016) PMID:27164707 [DEE47]
Assoum M et al. Autosomal-Recessive Mutations in AP3B2, Adaptor-Related Protein Complex 3 Beta 2 Subunit, Cause an Early-Onset Epileptic Encephalopathy with Optic Atrophy. Am J Hum Genet 99:1368-1376 (2016) PMID:27889060 [DEE48]
Han C et al. Epileptic Encephalopathy Caused by Mutations in the Guanine Nucleotide Exchange Factor DENND5A. Am J Hum Genet 99:1359-1367 (2016) PMID:27866705 [DEE49]
Koch J et al. CAD mutations and uridine-responsive epileptic encephalopathy. Brain 140:279-286 (2017) PMID:28007989 [DEE50]
Ait-El-Mkadem S et al. Mutations in MDH2, Encoding a Krebs Cycle Enzyme, Cause Early-Onset Severe Encephalopathy. Am J Hum Genet 100:151-159 (2017) PMID:27989324 [DEE51]
Patino GA et al. A functional null mutation of SCN1B in a patient with Dravet syndrome. J Neurosci 29:10764-78 (2009) PMID:19710327 [DEE52]
Hardies K et al. Loss of SYNJ1 dual phosphatase activity leads to early onset refractory seizures and progressive neurological decline. Brain 139:2420-30 (2016) PMID:27435091 [DEE53]
Carvill GL et al. Targeted resequencing in epileptic encephalopathies identifies de novo mutations in CHD2 and SYNGAP1. Nat Genet 45:825-30 (2013) PMID:23708187 [DEE54_94]
Johnstone DL et al. Compound heterozygous mutations in the gene PIGP are associated with early infantile epileptic encephalopathy. Hum Mol Genet 26:1706-1715 (2017) PMID:28334793 [DEE55]
Guella I et al. De Novo Mutations in YWHAG Cause Early-Onset Epilepsy. Am J Hum Genet 101:300-310 (2017) PMID:28777935 [DEE56]
Gururaj S et al. A De Novo Mutation in the Sodium-Activated Potassium Channel KCNT2 Alters Ion Selectivity and Causes Epileptic Encephalopathy. Cell Rep 21:926-933 (2017) PMID:29069600 [DEE57]
Hamdan FF et al. High Rate of Recurrent De Novo Mutations in Developmental and Epileptic Encephalopathies. Am J Hum Genet 101:664-685 (2017) PMID:29100083 [DEE58]
Mutoh H et al. Biallelic Variants in CNPY3, Encoding an Endoplasmic Reticulum Chaperone, Cause Early-Onset Epileptic Encephalopathy. Am J Hum Genet 102:321-329 (2018) PMID:29394991 [DEE60]
Muona M et al. Dysfunctional ADAM22 implicated in progressive encephalopathy with cortical atrophy and epilepsy. Neurol Genet 2:e46 (2016) PMID:27066583 [DEE61]
Zaman T et al. Mutations in SCN3A cause early infantile epileptic encephalopathy. Ann Neurol 83:703-717 (2018) PMID:29466837 [DEE62]
Redler S et al. Variants in CPLX1 in two families with autosomal-recessive severe infantile myoclonic epilepsy and ID. Eur J Hum Genet 25:889-893 (2017) PMID:28422131 [DEE63]
Straub J et al. Missense Variants in RHOBTB2 Cause a Developmental and Epileptic Encephalopathy in Humans, and Altered Levels Cause Neurological Defects in Drosophila. Am J Hum Genet 102:44-57 (2018) PMID:29276004 [DEE64]
Nakashima M et al. De novo hotspot variants in CYFIP2 cause early-onset epileptic encephalopathy. Ann Neurol 83:794-806 (2018) PMID:29534297 [DEE65]
Olson HE et al. A Recurrent De Novo PACS2 Heterozygous Missense Variant Causes Neonatal-Onset Developmental Epileptic Encephalopathy, Facial Dysmorphism, and Cerebellar Dysgenesis. Am J Hum Genet 102:995-1007 (2018) PMID:29656858 [DEE66]
Chatron N et al. The epilepsy phenotypic spectrum associated with a recurrent CUX2 variant. Ann Neurol 83:926-934 (2018) PMID:29630738 [DEE67]
Barel O et al. Deleterious variants in TRAK1 disrupt mitochondrial movement and cause fatal encephalopathy. Brain 140:568-581 (2017) PMID:28364549 [DEE68]
Helbig KL et al. De Novo Pathogenic Variants in CACNA1E Cause Developmental and Epileptic Encephalopathy with Contractures, Macrocephaly, and Dyskinesias. Am J Hum Genet 103:666-678 (2018) PMID:30343943 [DEE69]
Hamada N et al. De novo PHACTR1 mutations in West syndrome and their pathophysiological effects. Brain 141:3098-3114 (2018) PMID:30256902 [DEE70]
Rumping L et al. Identification of a Loss-of-Function Mutation in the Context of Glutaminase Deficiency and Neonatal Epileptic Encephalopathy. JAMA Neurol 76:342-350 (2019) PMID:30575854 [DEE71]
Sega AG et al. De novo pathogenic variants in neuronal differentiation factor 2 (NEUROD2) cause a form of early infantile epileptic encephalopathy. J Med Genet 56:113-122 (2019) PMID:30323019 [DEE72]
Edvardson S et al. Heterozygous RNF13 Gain-of-Function Variants Are Associated with Congenital Microcephaly, Epileptic Encephalopathy, Blindness, and Failure to Thrive. Am J Hum Genet 104:179-185 (2019) PMID:30595371 [DEE73]
Shen D et al. De novo GABRG2 mutations associated with epileptic encephalopathies. Brain 140:49-67 (2017) PMID:27864268 [DEE74]
Yin X et al. The genotypic and phenotypic spectrum of PARS2-related infantile-onset encephalopathy. J Hum Genet 63:971-980 (2018) PMID:29915213 [DEE75]
Bell S et al. Mutations in ACTL6B Cause Neurodevelopmental Deficits and Epilepsy and Lead to Loss of Dendrites in Human Neurons. Am J Hum Genet 104:815-834 (2019) PMID:31031012 [DEE76]
Johnstone DL et al. Early infantile epileptic encephalopathy due to biallelic pathogenic variants in PIGQ: Report of seven new subjects and review of the literature. J Inherit Metab Dis 43:1321-1332 (2020) PMID:32588908 [DEE77]
Butler KM et al. De novo variants in GABRA2 and GABRA5 alter receptor function and contribute to early-onset epilepsy. Brain 141:2392-2405 (2018) PMID:29961870 [DEE78_79]
Murakami Y et al. Mutations in PIGB Cause an Inherited GPI Biosynthesis Defect with an Axonal Neuropathy and Metabolic Abnormality in Severe Cases. Am J Hum Genet 105:384-394 (2019) PMID:31256876 [DEE80]
Esposito A et al. Biallelic DMXL2 mutations impair autophagy and cause Ohtahara syndrome with progressive course. Brain 142:3876-3891 (2019) PMID:31688942 [DEE81]
van Karnebeek CDM et al. Bi-allelic GOT2 Mutations Cause a Treatable Malate-Aspartate Shuttle-Related Encephalopathy. Am J Hum Genet 105:534-548 (2019) PMID:31422819 [DEE82]
Perenthaler E et al. Loss of UGP2 in brain leads to a severe epileptic encephalopathy, emphasizing that bi-allelic isoform-specific start-loss mutations of essential genes can cause genetic diseases. Acta Neuropathol 139:415-442 (2020) PMID:31820119 [DEE83]
Hengel H et al. Loss-of-function mutations in UDP-Glucose 6-Dehydrogenase cause recessive developmental epileptic encephalopathy. Nat Commun 11:595 (2020) PMID:32001716 [DEE84]
Lebrun N et al. Early-onset encephalopathy with epilepsy associated with a novel splice site mutation in SMC1A. Am J Med Genet A 167A:3076-81 (2015) PMID:26358754 [DEE85]
Lentini JM et al. DALRD3 encodes a protein mutated in epileptic encephalopathy that targets arginine tRNAs for 3-methylcytosine modification. Nat Commun 11:2510 (2020) PMID:32427860 [DEE86]
Chung HL et al. De Novo Variants in CDK19 Are Associated with a Syndrome Involving Intellectual Disability and Epileptic Encephalopathy. Am J Hum Genet 106:717-725 (2020) PMID:32330417 [DEE87]
Broeks MH et al. MDH1 deficiency is a metabolic disorder of the malate-aspartate shuttle associated with early onset severe encephalopathy. Hum Genet 138:1247-1257 (2019) PMID:31538237 [DEE88]
Chatron N et al. Bi-allelic GAD1 variants cause a neonatal onset syndromic developmental and epileptic encephalopathy. Brain 143:1447-1461 (2020) PMID:32282878 [DEE89]
Fry AE et al. Missense variants in the N-terminal domain of the A isoform of FHF2/FGF13 cause an X-linked developmental and epileptic encephalopathy. Am J Hum Genet 108:176-185 (2021) PMID:33245860 [DEE90]
Myers CT et al. De Novo Mutations in PPP3CA Cause Severe Neurodevelopmental Disease with Seizures. Am J Hum Genet 101:516-524 (2017) PMID:28942967 [DEE91]
Ishii A et al. A de novo missense mutation of GABRB2 causes early myoclonic encephalopathy. J Med Genet 54:202-211 (2017) PMID:27789573 [DEE92]
Fassio A et al. De novo mutations of the ATP6V1A gene cause developmental encephalopathy with epilepsy. Brain 141:1703-1718 (2018) PMID:29668857 [DEE93]
Nguyen TTM et al. Mutations in PIGS, Encoding a GPI Transamidase, Cause a Neurological Syndrome Ranging from Fetal Akinesia to Epileptic Encephalopathy. Am J Hum Genet 103:602-611 (2018) PMID:30269814 [DEE95]
Suzuki H et al. De novo NSF mutations cause early infantile epileptic encephalopathy. Ann Clin Transl Neurol 6:2334-2339 (2019) PMID:31675180 [DEE96]
Itai T et al. De novo variants in CELF2 that disrupt the nuclear localization signal cause developmental and epileptic encephalopathy. Hum Mutat 42:66-76 (2021) PMID:33131106 [DEE97]
Vetro A et al. ATP1A2- and ATP1A3-associated early profound epileptic encephalopathy and polymicrogyria. Brain 144:1435-1450 (2021) PMID:33880529 [DEE98_99]
Balak C et al. A novel FBXO28 frameshift mutation in a child with developmental delay, dysmorphic features, and intractable epilepsy: A second gene that may contribute  to the 1q41-q42 deletion phenotype. Am J Med Genet A 176:1549-1558 (2018) PMID:30160831 [DEE100]
Lemke JR et al. Delineating the GRIN1 phenotypic spectrum: A distinct genetic NMDA receptor encephalopathy. Neurology 86:2171-8 (2016) PMID:27164704 [DEE101]
Marafi D et al. Biallelic variants in SLC38A3 encoding a glutamine transporter cause epileptic encephalopathy. Brain 145:909-924 (2022) PMID:34605855 [DEE102]
Vetri L et al. A de novo heterozygous mutation in KCNC2 gene implicated in severe developmental and epileptic encephalopathy. Eur J Med Genet 63:103848 (2020) PMID:31972370 [DEE103]
Aoto K et al. ATP6V0A1 encoding the a1-subunit of the V0 domain of vacuolar H(+)-ATPases is essential for brain development in humans and mice. Nat Commun 12:2107 (2021) PMID:33833240 [DEE104]
Schanzer A et al. Mutations in HID1 Cause Syndromic Infantile Encephalopathy and Hypopituitarism. Ann Neurol 90:143-158 (2021) PMID:33999436 [DEE105]
Ni M et al. A pathogenic UFSP2 variant in an autosomal recessive form of pediatric neurodevelopmental anomalies and epilepsy. Genet Med 23:900-908 (2021) PMID:33473208 [DEE106]
Conroy J et al. NAPB - a novel SNARE-associated protein for early-onset epileptic encephalopathy. Clin Genet 89:E1-3 (2016) PMID:26235277 [DEE107]
Spinelli E et al. Pathogenic MAST3 Variants in the STK Domain Are Associated with Epilepsy. Ann Neurol 90:274-284 (2021) PMID:34185323 [DEE108]
Manivannan SN et al. De novo FZR1 loss-of-function variants cause developmental and epileptic encephalopathies. Brain 145:1684-1697 (2022) PMID:34788397 [DEE109]
Dahimene S et al. Biallelic CACNA2D1 loss-of-function variants cause early-onset developmental epileptic encephalopathy. Brain 145:2721-2729 (2022) PMID:35293990 [DEE110]
Ververi A et al. Germline homozygous missense DEPDC5 variants cause severe refractory early-onset epilepsy, macrocephaly and bilateral polymicrogyria. Hum Mol Genet 32:580-594 (2023) PMID:36067010 [DEE111]
Veeramah KR et al. Exome sequencing reveals new causal mutations in children with epileptic encephalopathies. Epilepsia 54:1270-81 (2013) PMID:23647072 [DEE112]
Serajee FJ and Huq AM. Homozygous Mutation in Synaptic Vesicle Glycoprotein 2A Gene Results in Intractable Epilepsy, Involuntary Movements, Microcephaly, and Developmental and  Growth Retardation. Pediatr Neurol 52:642-6.e1 (2015) PMID:26002053 [DEE113]
Platzer K et al. De Novo Missense Variants in SLC32A1 Cause a Developmental and Epileptic Encephalopathy Due to Impaired GABAergic Neurotransmission. Ann Neurol 92:958-973 (2022) PMID:36073542 [DEE114]
Brugger M et al. Bi-allelic variants in SNF8 cause a disease spectrum ranging from severe developmental and epileptic encephalopathy to syndromic optic atrophy. Am J Hum Genet 111:594-613 (2024) PMID:38423010 [DEE115]
Jones AG et al. Clustered de novo start-loss variants in GLUL result in a developmental and epileptic encephalopathy via stabilization of glutamine synthetase. Am J Hum Genet 111:729-741 (2024) PMID:38579670 [DEE116]
Shen XM et al. Mutant SNAP25B causes myasthenia, cortical hyperexcitability, ataxia, and intellectual disability. Neurology 83:2247-55 (2014) PMID:25381298 [DEE117]
Vetro A et al. Stretch-activated ion channel TMEM63B associates with developmental and epileptic encephalopathies and progressive neurodegeneration. Am J Hum Genet 110:1356-1376 (2023) PMID:37421948 [DEE118]
Greene D et al. Mutations in the small nuclear RNA gene RNU2-2 cause a severe neurodevelopmental disorder with prominent epilepsy. Nat Genet 57:1367-1373 (2025) PMID:40210679 [DEE119]
